Candidate Homo sapiens genes, from OCR of the figure and alias matching: SMAD3, SMAD2, KLF10, SMAD1, SMAD5, HDAC1, MICE, FABP4, UCP1, PRDM16

Caption: The role of KLF10 in adipogenesis, adipocytes metabolism and T cell immunity (A) SMAD 1/5/8 can be phosphorylated by BMPs, which will then increase the expression of PPARγ and other adipogenic factors. TGFβ can activate SMAD2/3, which will then induce the hyper-phosphorylation of SMAD 1/5/8 to inhibit the expression of PPARγ and other adipogenic factors. As a downstream factor of TGFβ/SMAD signaling pathway, KLF10 may be also involved in regulating adipogenesis through this pathway, which is worthy of further investigation. During the early stage of 3T3-L1 adipocyte differentiation (0–48 h post-adipogenic induction), C/EBPβ can facilitate mitotic clonal expansion (MCE). After 48 h of MCE, C/EBPα and PPARγ which inhibit MCE and enhance terminal adipocyte differentiation, are transactivated by C/EBPβ. During the early phase of 3T3-L1 adipocyte differentiation, KLF10 can be transactivated by C/EBPβ and then it would inhibit the transcription of C/EBPα and PPARγ by interacting with HDAC1 to facilitate MCE, thereby ensuring adipogenesis at an appropriate level (B) Blockade of TGFβ/SMAD3 signaling contributes to the decreased expression of WAT-fat genes Leptin, Fabp4, Resistin and increased expression of BAT-fat genes Ucp1, Pgc-1α, Prdm16, which promotes the browning of WAT. Because KLF10 is a downstream factor of TGFβ/SMAD signaling pathway, the potential role of KLF10 in regulating the browning of WAT merits further investigation (C) KLF10 deficiency in CD4+ T Cells can cause decreased Treg differentiation and mobilization to the adipose tissue pool and liver, which leads to more severe inflammation in adipose tissue. And KLF10 deficiency also causes higher IL-17 production in Vγ4+γδ27−-17 cells, whose role in regulating adipose tissue inflammation merits further study.
Paper: Krüppel-like factor 10 (KLF10) as a critical signaling mediator: Versatile functions in physiological and pathophysiological processes. Hong-Yang Luo, et al. Genes Dis. 2023 May;10(3):915-930. PMC10308129, F4
Pathway figure: Krüppel-like factor 10 (KLF10) as a critical signaling mediator: Versatile functions in physiological and pathophysiological processes
